MNXR119409: reaction in the MetaNetX namespace

Reaction: a [protein]-Npi-phospho-L-histidine (MNXM31974) + (2R)-3-phosphoglycerate (MNXM727604) = Protein histidine (MNXM3704) + (2R)-2,3-bisphosphoglycerate (MNXM892)
Not balanced or not checked.

The same reaction in each source database:
- MetaCyc RXN-15511: a [protein]-L-histidine + 2,3-diphospho-D-glycerate <=> a [protein]-Npi-phospho-L-histidine + 3-phospho-D-glycerate
- MetaCyc RXN-17276: a [protein]-Npi-phospho-L-histidine + 3-phospho-D-glycerate => a [protein]-L-histidine + 2,3-diphospho-D-glycerate
